Ubiquitin-conjugating enzyme E2 E2 (gene UBE2E2, UniProt Q96LR5, HMDBP00584, locus 3p24.2); also called UbcH8, Ubiquitin carrier protein E2, Ubiquitin-protein ligase E2

Organism: Homo sapiens
Type: enzyme
EC: 2.3.2.23
General function: Involved in acid-amino acid ligase activity
Specific function: Accepts ubiquitin from the E1 complex and catalyzes its covalent attachment to other proteins. In vitro catalyzes 'Lys-11'- and 'Lys-48'-, as well as 'Lys-63'-linked polyubiquitination.
Domains: UQ_con (PF00179)

Reactions:
Adenosine triphosphate + ubiquitin + protein lysine = Adenosine monophosphate + Pyrophosphate + protein N-ubiquityllysine (experimental data)

Pathways:
Protein processing in endoplasmic reticulum (map04141); protein ubiquitination; Ubiquitin mediated proteolysis (map04120)

Associated metabolites:
Adenosine monophosphate; Pyrophosphate; Adenosine triphosphate; Phosphate

Gene Ontology:
Biological process: protein K48-linked ubiquitination; protein K11-linked ubiquitination; protein K63-linked ubiquitination; ISG15-protein conjugation
Function: catalytic activity; ligase activity; ligase activity, forming carbon-nitrogen bonds; acid-amino acid ligase activity; small conjugating protein ligase activity
Molecular function: ATP binding; ubiquitin-protein ligase activity; ISG15 ligase activity
Process: metabolic process; biological regulation; regulation of biological process; regulation of metabolic process; regulation of macromolecule metabolic process; macromolecule metabolic process; macromolecule modification; protein modification process; post-translational protein modification; regulation of protein metabolic process

References:
PMID 14702039, PMID 15489334, PMID 19413330, PMID 20061386, PMID 9371400